Overview of the MEP pathway
Phage Display on the Anti‐infective Target 1‐Deoxy‐d‐xylulose‐5‐phosphate Synthase Leads to an Acceptor–Substrate Competitive Peptidic Inhibitor. Alessio Marcozzi, et al. Chembiochem. 2018 Jan 4;19(1):58-65. PMC5814854, S1

Overview of the MEP pathway. A) 2‐C‐methyl‐d‐erythritol‐4‐phosphate (MEP, 1) pathway for the synthesis of isopentenyl diphosphate (2) and dimethylallyl diphosphate (3), universal precursors for the biosynthesis of isoprenoids. B) Selection of known inhibitors of DXS (7–11).

Possible Homo sapiens genes, matched automatically to the figure's text: PPOX
